Pathway figure: Graphical abstract summarises the effect of hydrogen peroxide on regulatory components of the Ca2+ signaling pathway in salivary acinar cells
Paper: Hydrogen peroxide disrupts the regulatory pathway of saliva secretion in two salivary acinar rat cell lines. Golnaz Golnarnik, et al. Front Mol Biosci. 2024;11(NA). PMC11599174, F1

Caption: The graphical abstract summarises the effect of hydrogen peroxide on regulatory components of the Ca2+ signaling pathway in salivary acinar cells. We show that H₂O₂ induced increased amount of reactive oxygen species (ROS) in parotid gland (PG) and submandibular gland (SMG) acinar cells and hypothesize that this disrupts cellular signaling that induce fluid secretion. Protein and mRNA expression analysis indicated that H₂O₂ exposure will interfere with neurotransmitter signaling pathways involving noradrenaline and acetylcholine, since the expression of both receptors was reduced in both PG and SMG cells. Additionally, H₂O₂ impacted Store-Operated Calcium Entry (SOCE) components, specifically Orai1 and STIM1, leading to differential expression changes in the two glands. This dysregulation can affect Ca2⁺ homeostasis and ion transport, and subsequently fluid secretion (Abbreviations: hydrogen peroxide (H2O2), reactive oxygen species (ROS), parotid gland (PG), submandibular gland (SMG), α1 adrenergic receptor (α1-AR) and muscarinic receptor 3 (M3R), Store-Operated Calcium Entry (SOCE), stromal interaction molecule 1 (STIM1), Phosphatidylinositol 4,5-bisphosphate (PIP2) and Inositol 3-phosphate (IP3))
